Carbaryl
Rattus norvegicus, Comparative Toxicogenomics Database, MeSH D012721

Carbaryl results in decreased activity of protein:
- Agxt, Kyat1, Tdo2 (PMID 2119399)
- Ache (PMID 14644616)
- Bche (PMID 20708061)
- Pnpla6 (PMID 7713347)

Carbaryl results in increased activity of protein:
- Nr1i2, Nr1i3, Ppara (PMID 27665777)
- G6pd (PMID 27214522)

Carbaryl results in increased expression of protein:
- Cyp1a1, Cyp1a2 (PMID 9858662)
- Grin2b (PMID 28975519)

Carbaryl binds to protein:
- Ar (PMID 14565775)

Carbaryl results in increased expression of:
- Casp3 (PMID 27296064)

Carbaryl results in increased expression of mRNA:
- Cyp1a1 (PMID 9858662)

Interactions in context:
- [Carbaryl co-treated with Chlorpyrifos] results in decreased activity of ACHE protein (PMID 23418109)
- Carbaryl binds to and results in increased activity of AHR protein (PMID 9853009)
- ALB protein results in increased hydrolysis of Carbaryl (PMID 27665777)
- bis(4-nitrophenyl)phosphate inhibits the reaction [ALB protein results in increased hydrolysis of Carbaryl] (PMID 27665777)
- [Carbaryl co-treated with Propoxur co-treated with Methiocarb co-treated with Methomyl co-treated with formetanate co-treated with oxamyl co-treated with Carbofuran] affects the activity of BCHE protein (PMID 22649187)
- Carbaryl results in decreased activity of [CHRNA3 protein binds to CHRNB2 protein] (PMID 14644616)
- Carbaryl results in decreased activity of [CHRNA3 protein binds to CHRNB4 protein] (PMID 14644616)
- Carbaryl results in decreased activity of [CHRNA4 protein binds to CHRNB2 protein] (PMID 14644616)
- Carbaryl results in decreased activity of [CHRNA4 protein binds to CHRNB4 protein] (PMID 14644616)
- [Malathion co-treated with Carbaryl] results in increased activity of G6PD protein (PMID 27214522)
- Plant Extracts inhibits the reaction [[Malathion co-treated with Carbaryl] results in increased activity of G6PD protein] (PMID 27214522)

Effects on cell and tissue processes:
- Carbaryl results in increased apoptotic process, in Cochlea, Hair Cells, Auditory (PMID 27296064)
- Carbaryl results in increased apoptotic process, in Cochlea, Spiral Ganglion, Neurons (PMID 27296064)
- Carbaryl results in decreased blood coagulation, in Blood (PMID 27214522)
- [Malathion co-treated with Carbaryl] results in decreased blood coagulation, in Blood (PMID 27214522)
- Plant Extracts inhibits the reaction [[Malathion co-treated with Carbaryl] results in decreased blood coagulation], in Blood (PMID 27214522)
- [Carbaryl co-treated with Malathion] results in decreased cell population proliferation, in Eosinophils (PMID 27214522)
- [Carbaryl co-treated with Malathion] results in decreased cell population proliferation, in Neutrophils (PMID 27214522)
- [Carbaryl co-treated with Malathion] results in decreased cell population proliferation, in Lymphocytes (PMID 27214522)
- [Carbaryl co-treated with Malathion] results in decreased cell population proliferation, in Monocytes (PMID 27214522)
- Carbaryl results in decreased cell population proliferation, in Lymphocytes (PMID 27214522)
- Plant Extracts inhibits the reaction [[Carbaryl co-treated with Malathion] results in decreased cell population proliferation], in Lymphocytes (PMID 27214522)
- Plant Extracts inhibits the reaction [[Carbaryl co-treated with Malathion] results in decreased cell population proliferation], in Monocytes (PMID 27214522)
- Plant Extracts inhibits the reaction [Carbaryl results in decreased cell population proliferation], in Lymphocytes (PMID 27214522)
- Carbaryl affects cellular calcium ion homeostasis, in PC12 Cells (PMID 26187449)
- Carbaryl results in decreased glutathione biosynthetic process, in Serum (PMID 27214522)
- [Malathion co-treated with Carbaryl] results in decreased glutathione biosynthetic process, in Serum (PMID 27214522)
- Plant Extracts inhibits the reaction [Carbaryl results in decreased glutathione biosynthetic process], in Serum (PMID 27214522)
- Carbaryl results in increased negative regulation of voltage-gated calcium channel activity, in PC12 Cells (PMID 26187449)
- Carbaryl results in decreased nucleus organization, in Cochlea, Hair Cells, Auditory (PMID 27296064)
- Carbaryl results in decreased nucleus organization, in Cochlea, Spiral Ganglion, Neurons (PMID 27296064)
- Carbaryl results in decreased platelet formation, in Blood (PMID 27214522)
- [Malathion co-treated with Carbaryl] results in decreased platelet formation, in Blood (PMID 27214522)
- Plant Extracts inhibits the reaction [[Carbaryl co-treated with Malathion] results in decreased platelet formation], in Blood (PMID 27214522)
- Buthionine Sulfoximine promotes the reaction [Carbaryl results in increased positive regulation of cell death], in Hepatocytes, Cell Line, Tumor (PMID 20654549)
- Carbaryl results in increased positive regulation of cell death, in Hepatocytes, Cell Line, Tumor (PMID 20654549)
- Carbaryl inhibits the reaction [Triiodothyronine results in increased positive regulation of DNA-binding transcription factor activity], in Pituitary Gland, Cell Line, Tumor (PMID 28973306)
- Carbaryl results in decreased transmission of nerve impulse, in Cerebral Cortex, Neurons, Cells, Cultured (PMID 38599286)
